# choline oxidase
KEGG reaction R08212

Equation
Choline + 2 Oxygen + H2O <=> Betaine + 2 Hydrogen peroxide

Compounds
- H2O (C00001, H2O)
- Oxygen (C00007, O2)
- Hydrogen peroxide (C00027, H2O2)
- Choline (C00114, C5H14NO)
- Betaine (C00719, C5H11NO2)

Substrate-product pairs
- Choline / Betaine (RC00651)
- Oxygen / Hydrogen peroxide (RC02755)

Enzymes
- choline oxidase (EC 1.1.3.17)

Orthologs
- choline oxidase (codA, K17755)

Comment
- two-step reaction (R01022+R08211)

Cross-references
- RHEA: 11539
